Organism: Clostridium kluyveri DSM 555
Source: RegPrecise 3
Regulator type: RNA regulatory element
Size: 2 genes in 2 operons
Method: comparative genomics reconstruction; positions are relative to the first gene's start codon

Regulated operons:
- folT. Element: GCAGAGTAAATATTA... at -256 (score 62.6). Genes: folT (CKL_1477): Substrate-specific component FolT of folate ECF transporter.
- folT. Element: GCAGAGTAGAACGTT... at -262 (score 82.4). Genes: folT (CKL_3856): Substrate-specific component FolT of folate ECF transporter.

Regulon: THF regulon
Biological process: Folate metabolism
Effector: Tetrahydrofolate
Regulator family: RF01831
Regulog: THF - Clostridiaceae
